# NDUFA6
Organism: Homo sapiens
Identifier: P56556
Protein name: NADH dehydrogenase [ubiquinone] 1 alpha subcomplex subunit 6

Regulation collected from pathway and interaction resources:
TEAD1 (Transcriptional enhancer factor TEF-1) induces transcription of NDUFA6 [ExTRI, NTNU.Curated; PMID 23220227]
Binding partners, no direction known: ATP5MF [HPRD, SPIKE; PMID 16169070]; BAG6 [HPRD, SPIKE; PMID 16169070, 16713569]; TBPL1 [HPRD, SPIKE; PMID 16169070]

Intercellular roles and location: intracellular